Reaction: 2 PMF [side 1] + FADH2 [side 2] + 2 H(+) [side 2] + menaquinone-2 [side 2] = 2 PMF [side 2] + FAD [side 2] + Menaquinol [side 2]
Mass and charge balanced. Transport between compartments.
Compounds:
- PMF (MNXM01; mnx:PMF), H, charge 1, SMILES [H+]
- FADH2 (MNXM1105762; chebi:58307), C27H33N9O15P2, charge -2, SMILES CC1=CC2=C(C=C1C)N(C[C@H](O)[C@H](O)[C@H](O)COP(=O)([O-])OP(=O)([O-])OC[C@H]1O[C@@H](N3C=NC4=C3N=CN=C4N)[C@H](O)[C@@H]1O)C1=C(N2)C(=O)NC(=O)N1
- H(+) (MNXM1; mnx:PROTON), H, charge 1, SMILES [H+]
- menaquinone-2 (MNXM89812; metacycM:CPD-9730), C21H24O2, charge 0, SMILES CC(C)=CCC/C(C)=C/CC1=C(C)C(=O)C2=C(C=CC=C2)C1=O
- FAD (MNXM1364149; chebi:57692), C27H33N9O15P2, charge 0, SMILES CC1=CC2=C(C=C1C)N(C[C@H](O)[C@H](O)[C@H](O)COP(=O)(O)OP(=O)(O)OC[C@H]1O[C@@H](N3C=NC4=C3N=CN=C4N)[C@H](O)[C@@H]1O)C1=NC(=O)NC(=O)C1=N2
- Menaquinol (MNXM736186; sabiorkM:8175), C21H26O2, charge 0, SMILES CC(C)=CCC/C(C)=C/CC1=C(O)C2=CC=CC=C2C(O)=C1C

The same reaction in each source database:
- ModelSEED: 2 H+ [outside] + FADH2 [inside] + mql7 [inside] = FAD [inside] + 2 H+ [inside] + Menaquinol [inside]

Names: rbs_295

Source identifiers: ModelSEED rxn11093
MetaNetX MNXR136473
